Proposed signaling pathway of the hCLOCK-induced hypoxia response
hCLOCK Causes Rho-Kinase-Mediated Endothelial Dysfunction and NF-κB-Mediated Inflammatory Responses. Xiao Tang, et al. Oxid Med Cell Longev. 2015;2015:671839. PMC4637096, F6

Proposed signaling pathway of the hCLOCK-induced hypoxia response. hCLOCK is the primary inducer of the hypoxia response, leading to ROS production, which in turn induces the RhoA and NF-κB signaling pathways and upregulates key downstream inflammatory effectors IL-6 and COX-2.

Automatic matches of the figure's words to Homo sapiens gene names (unchecked): IL6, RHOA, NFKB1, CLOCK
